Pathway: N-acetylneuraminate biosynthesis
Organism: Homo sapiens (Human)

Class: Amino-sugar metabolism

Member: Bifunctional UDP-N-acetylglucosamine 2-epimerase/N-acetylmannosamine kinase, gene GNE, UniProt Q9Y223, EC 3.2.1.183, 2.7.1.60
  UDP-N-acetyl-alpha-D-glucosamine + H2O => aldehydo-N-acetyl-D-mannosamine + UDP + H(+) [RHEA:30683] PMID:11326336, PMID:14707127, PMID:16503651, PMID:26980148, PMID:2808337
  an N-acyl-D-mannosamine + ATP => an N-acyl-D-mannosamine 6-phosphate + ADP + H(+) [RHEA:23832] PMID:14707127, PMID:16503651
  Regulation: The UDP-N-acetylglucosamine 2-epimerase activity, in contrast to the N-acetylmannosamine kinase activity, exhibits allosteric regulation by cytidine monophosphate-N-acetylneuraminic acid (CMP-Neu5Ac), the end product of neuraminic acid biosynthesis (PubMed:26980148, PubMed:2808337). Moreover, the activity is contingent upon the oligomeric state of the enzyme. The monomeric form is inactive, while the dimeric form selectively catalyzes the phosphorylation of N-acetylmannosamine. The hexameric form, on the other hand, demonstrates full proficiency in both enzyme activities (By similarity). Furthermore, the UDP-N-acetylglucosamine 2-epimerase activity is increased by PKC-mediated phosphorylation (By similarity).
  Location: Cytoplasm, cytosol
  Function: Bifunctional enzyme that possesses both UDP-N-acetylglucosamine 2-epimerase and N-acetylmannosamine kinase activities, and serves as the initiator of the biosynthetic pathway leading to the production of N-acetylneuraminic acid (NeuAc), a critical precursor in the synthesis of sialic acids. By catalyzing this pivotal and rate-limiting step in sialic acid biosynthesis, this enzyme assumes a pivotal role in governing the regulation of cell surface sialylation, playing a role in embryonic angiogenesis (PubMed:10334995, PubMed:11326336, PubMed:14707127, PubMed:16503651, PubMed:2808337, PubMed:38237079). Sialic acids represent a category of negatively charged sugars that reside on the surface of cells as terminal components of glycoconjugates and mediate important functions in various cellular processes, including cell adhesion, signal transduction, and cellular recognition (PubMed:10334995, PubMed:14707127).
  Evidence for the pathway: experimental (PMID:14707127, PMID:16503651)
Member: N-acylneuraminate-9-phosphatase, gene NANP, UniProt Q8TBE9, EC 3.1.3.29
  N-acetylneuraminate 9-phosphate + H2O => N-acetylneuraminate + phosphate [RHEA:80839] PMID:14235556, PMID:16237198, PMID:23747226
  N-glycoloylneuraminate 9-phosphate + H2O => N-glycoloylneuraminate + phosphate [RHEA:83303] PMID:14235556
  Cofactors: Mg(2+)
  Regulation: Inhibited by calcium (PubMed:16237198). Inhibited by vanadate, sodium orthovanadate and phosphonate (PubMed:16237198, PubMed:23747226).
  Function: Catalyzes the dephosphorylation of N-acylneuraminate 9-phosphate (Neu5Ac-9-P) to N-acetylneuraminic acid (Neu5Ac or sialic acid) (PubMed:14235556, PubMed:16237198, PubMed:23747226). Can also use N-glycoloylneuraminate 9-phosphate as substrate (PubMed:14235556).
